Protein methylation

Organism: Homo sapiens
Source: Reactome R-HSA-8876725; GO: post-translational protein modification (GO:0043687)

Part of: Post-translational protein modification

Methylation of lysine (Lys) and arginine (Arg) residues on non-histone proteins is a prevalent post-translational modification and important regulator of cellular signal transduction pathways including MAPK, WNT, BMP, Hippo and JAK–STAT. Crosstalk between methylation and other types of post-translational modifications and between histone and non-histone protein methylation is frequent, affecting cellular functions such as chromatin remodelling, gene transcription, protein synthesis, signal transduction and DNA repair (Biggar & Li 2015).
PMID: 25491103

Steps (the source gives no order):

Reaction 1: METTL10 transfers 3xCH3 from 3xAdoMet to EEF1A1
Protein-lysine N-methyltransferase METTL10 trimethylates Elongation factor 1-alpha 1 (EF1A1) at lysine-318 (Shimazu et al. 2014).
Inputs: EEF1A1 + 3 SAM
Outputs: Me3K318-EEF1A1 + 3 SAH
Compartment: cytosol
Catalysed by: EEF1AKMT2, protein-lysine N-methyltransferase activity (EC 2.1.1)
Where:
  SAM = S-adenosyl-L-methionine zwitterion
  Me3K318-EEF1A1: with N6,N6,N6-trimethyl-L-lysine at 318
  SAH = S-adenosyl-L-homocysteine zwitterion
PMID: 25144183

Reaction 2: PRMT3 transfers 3xCH3 from 3xAdoMet to RPS2
Protein arginine methyltransferase 3 (PRMT3) is a cytosolic enzyme that catalyzes the formation of omega-mono- or asymmetric dimethylarginine (Tang et al. 1998). It has a unique substrate binding N-terminal C2H2 Zn finger domain and a catalytic C-terminal domain that is homologous to other PRMTs (Zhang et al. 2000). PRMT3 associates with ribosomes in the cytosol, which contain its main in vivo substrate, the small ribosomal subunit Ribosomal protein S2 (RPS2). PRMT3 methylates arginines in the RG-rich N-terminal tail of RPS2 forming asymmetric dimethylarginines (Swiercz et al. 2005). Prmt3–null mice show developmental delay during embryogenesis and have embryos that are markedly smaller than wt , though size at birth is normal suggesting that PRMT3 loss can be compensated for in most cell types but may not be in under conditions that demand extremely fast protein synthesis (Swiercz et al. 2007).
Inputs: RPS2(1-293) + 2 SAM
Outputs: Me2aR-RPS2 + 2 SAH
Compartment: cytosol
Catalysed by: PRMT3, protein-arginine N-methyltransferase activity (EC 2.1.1)
Where:
  Me2aR-RPS2: with asymmetric dimethyl-L-arginine
PMID: 15473865, 17439947, 9642256, 10899106

Reaction 3: EEF2KMT transfers 3xCH3 from 3xAdoMet to EEF2
Protein-lysine N-methyltransferase EEF2KMT (EEF2KMT) catalyzes the trimethylation of eukaryotic elongation factor 2 (EEF2) on Lys-525.
Inputs: diphthamide EEF2 + 3 SAM
Outputs: Me3K525-EEF2 + 3 SAH
Compartment: cytosol
Catalysed by: EEF2KMT, protein-lysine N-methyltransferase activity (EC 2.1.1)
Where:
  diphthamide EEF2: with dipthamide at 715
  Me3K525-EEF2: with dipthamide at 715, N6,N6,N6-trimethyl-L-lysine at 525
PMID: 25231979

Reaction 4: METTL22 transfers 3xCH3 from 3xAdoMet to KIN
METTL22 trimethylates lysine-135 of DNA/RNA-binding protein KIN17 (KIN) (Cloutier et al. 2013)
Inputs: 3 SAM + KIN
Outputs: Me3K135-KIN + 3 SAH
Compartment: nucleoplasm
Catalysed by: METTL22, protein-lysine N-methyltransferase activity (EC 2.1.1)
Where:
  Me3K135-KIN: with N6,N6,N6-trimethyl-L-lysine at 135
PMID: 23921388, 23349634

Reaction 5: VCPKMT (METTL21D) transfers 3xCH3 from 3xAdoMet to VCP
Protein N-lysine methyltransferase METTL21D (VCPKMT) trimethylates lysine-315 of VCP (Kernstock et al. 2012, Cloutier et al. 2013).
Inputs: VCP + 3 SAM
Outputs: Me3K315-VCP + 3 SAH
Compartment: cytosol
Catalysed by: VCPKMT, protein-lysine N-methyltransferase activity (EC 2.1.1)
Where:
  Me3K315-VCP: with N6,N6,N6-trimethyl-L-lysine at 315
PMID: 22948820, 23349634, 16118227

Reaction 6: ETFBKMT transfers 3xCH3 from 3xAdoMet to ETFB
Electron transfer flavoprotein beta subunit lysine methyltransferase (ETFBKMT, METTL20) specifically methylates Lys-200 and Lys-203 of Electron transfer flavoprotein beta (ETFB) ) (Rhein et al 2014, Malecki et al. 2015). ETF shuttles electrons between several FAD-containing dehydrogenases present in the mitochondrial matrix and the membrane-bound ETF:quinone oxidoreductase (Ramsay et al. 1987). ETFB is proposed to contain 'recognition loop' at residues 191–200, responsible for interaction with the dehydrogenases (Toogood et al. 2004). Methylation of ETF impairs its ability to extract electrons from two acyl-CoA dehydrogenases, MCAD and GCDH, suggesting a functional role for ETFBKMT-mediated methylation of ETFB (Malecki et al. 2015).
Inputs: 6 SAM + ETFB
Outputs: Me3K200,Me3K203-ETFB + 6 SAH
Compartment: mitochondrial matrix
Catalysed by: ETFBKMT, protein-lysine N-methyltransferase activity (EC 2.1.1)
Where:
  Me3K200,Me3K203-ETFB: with N6,N6,N6-trimethyl-L-lysine at 200, N6,N6,N6-trimethyl-L-lysine at 203
PMID: 3593226, 25023281, 15159392, 25416781

Reaction 7: KAMKMT transfers 3xCH3 groups from 3xAdoMet to CALM1
Calmodulin (CALM1) is a ubiquitous key mediator of Ca2+-dependent signalling and is subject to regulatory post-translational modifications which can affect protein-protein interactions. CALM1 is frequently trimethylated at Lys-116 which can influence changes in growth and development and its activator properties with target enzymes. The cytosolic enzyme calmodulin-lysine N-methyltransferase (CAMKMT) catalyses the transfer of 3 methyl groups from high energy donor S-adenosyl-L-methionine (AdoMet) to lysine residue 116 in CALM1, forming a trimethylated protein (triMe-K116-CALM1) (Magnani et al. 2010).
Inputs: CALM1 + 3 SAM
Outputs: Me3K116-CALM1 + 3 SAH
Compartment: cytosol
Catalysed by: CAMKMT, calmodulin-lysine N-methyltransferase activity (EC 2.1.1.60)
Where:
  Me3K116-CALM1: with N6,N6,N6-trimethyl-L-lysine at 116
PMID: 20975703

Reaction 8: METTL21A transfers 3xCH3 from 3xAdoMet to HSPA8
Protein N-lysine methyltransferase METTL21A trimethylates lysine-561 of Heat shock cognate 71 kDa protein (HSPA8) and corresponding lysine residues in other Hsp70 isoforms (Jakobsson et al. 2013, Cloutier et al. 2013).
Inputs: 3 SAM + HSPA8(2-646)
Outputs: 3 SAH + Me3K561-HSPA8
Compartment: nucleoplasm
Catalysed by: METTL21A, protein-lysine N-methyltransferase activity (EC 2.1.1)
Where:
  Me3K561-HSPA8: with N6,N6,N6-trimethyl-L-lysine at 561
PMID: 23921388, 23349634

Reaction 9: N6AMT2 transfers 3xCH3 from 3xAdoMet to EEF1A
Eukaryotic elongation factor 1A (EEF1A) is an essential, highly methylated protein that facilitates translational elongation by delivering aminoacyl-tRNAs to ribosomes. EEF1AKMT1 (N6AMT2) trimethylates EEF1A at Lys-79, a high-stoichiometry N-terminal site that is conserved from yeast to humans (Hamey et al. 2016).
Inputs: EEF1A1 + 3 SAM
Outputs: 3 SAH + Me3K79-EEF1A1
Compartment: cytosol
Catalysed by: N6MT2_HUMAN (EEF1AKMT1), protein-lysine N-methyltransferase activity (EC 2.1.1)
Where:
  Me3K79-EEF1A1: with N6,N6,N6-trimethyl-L-lysine at 79
PMID: 26545399

Participating genes (17): CALM1, CAMKMT, EEF1A1, EEF1AKMT1, EEF1AKMT2, EEF2, EEF2KMT, ETFB, ETFBKMT, HSPA8, KIN, METTL21A, METTL22, PRMT3, RPS2, VCP, VCPKMT